Curated chemical-gene interactions, Comparative Toxicogenomics Database (part 1 of 2)
Organism: Mus musculus

The compound results in increased expression of mRNA:
- Ahr, Axin2, Capn1, Cbr1, Ccn4, Cd44, Cyp1a2, Gipc2, Glul, Gpx2, Gstm3, Ihh, Myc, Nqo1, Nr1i2, Nr1i3, Nupr1, Pla2g2a, Ppara, Pparg, Rrm2, Src, Wnt5a (PMID 23262642)
- Mir101a, Mir122, Mir148a, Mir192, Mir193a, Mir194-1, Mir195a, Mir1a-1, Mir200a, Mir295, Mir29c, Mir3076, Mir3085, Mir3472, Mir34a, Mir362, Mir377, Mir5121, Mir5132, Mir679, Mir702, Mir712, Mir98 (PMID 28844483)
- Cd14, Cidec, Cxcl2, Cyp4a14, Gadd45a, Jun, Map3k5, Mir21a, Mir2861, Mir3081, Mir3960, Mir5099, Prkca, S100a9, Tnfrsf12a (PMID 26539117)
- Mir153, Nos2, Tnf (PMID 35072892)
- Adh1, Sod1 (PMID 15913877)
- Apoa1, Apoc3 (PMID 16297877)
- Csf2, Epo (PMID 17963324)
- Cyp3a11, Cyp3a25 (PMID 21435368)
- Timp1, Timp2 (PMID 29148169)
- Hgf (PMID 17881167)
- Hmox1 (PMID 19647727)
- Mt1 (PMID 22659462)

The compound results in decreased expression of mRNA:
- Akt1, Fasn, Gls, Hif1a, Hk2, Ldha, Mtor, Myc, Pik3r1, Pkm, Slc16a3, Slc2a1 (PMID 27369806)
- Ctnnb1, Jun, Lyve1, Mmp10, Mmp12, Mmp13, Mmp2, Mmp8, Mmp9, Stat3, Vcam1, Vegfa (PMID 29148169)
- Arg1, Ccr5, Il10, Mki67, Zfas1 (PMID 35072892)
- Ca3, Mir139 (PMID 26539117)
- Dlc1, Hnf4a (PMID 23262642)
- Mitf, Tyr (PMID 21816215)
- Gpx5 (PMID 15913877)
- Il12b (PMID 16316537)
- Ppara (PMID 16297877)

The compound results in decreased expression of protein:
- Ager, Cxcl16, Flt4, Il17rb, Il6ra, Rela, Vegfd (PMID 29148169)
- Bcl2, Bcl2l1, Birc5, Casp3 (PMID 28587418)
- Dct, Mitf, Tyr, Tyrp1 (PMID 21816215)
- Ifng (PMID 15504547)
- Il5 (PMID 16190393)
- Sp1 (PMID 35072892)

The compound results in increased expression of protein:
- Bak1, TNFRSF10A, Tnfrsf10b (PMID 28587418)
- Gpx1, Sod1 (PMID 16190393)
- Cat (PMID 29148169)
- Dusp1 (PMID 17996413)
- Glul (PMID 23262642)
- Pgr (PMID 15806973)

The compound results in increased phosphorylation of protein:
- Akt1, Mapk1, Mapk3, Mapk8, Mapk9 (PMID 19647727)
- Acaca (PMID 27916511)
- Dusp1 (PMID 17996413)

The compound results in increased cleavage of protein:
- Bid, Casp8, Parp1 (PMID 28587418)

The compound results in increased activity of protein:
- Gpt (PMID 26539117)
- Nr1i2 (PMID 16267138)

The compound affects the expression of protein:
- Ifng, Il4 (PMID 16316537)

The compound results in increased expression of protein modified form:
- Casp9 (PMID 28587418)

The compound affects the localization of protein:
- Cdh1 (PMID 23262642)

The compound affects the cleavage of protein:
- Ctnnb1 (PMID 23262642)

The compound results in increased mutagenesis of gene:
- Ctnnb1 (PMID 23262642)

The compound results in increased expression of:
- Hmox1 (PMID 19642688)

The compound results in decreased mutagenesis of gene:
- Hras (PMID 23262642)

The compound affects the expression of mRNA:
- Mir3074-1 (PMID 28844483)

The compound results in decreased secretion of protein:
- Tgfb1 (PMID 17963324)

Interactions in context:
- the compound inhibits the reaction [Carbon Tetrachloride results in decreased phosphorylation of ACACA protein] (PMID 27916511)
- the compound inhibits the reaction [Thioacetamide results in increased expression of ACTA2 protein] (PMID 18606216)
- the compound inhibits the reaction [[Arachidonic Acid co-treated with Iron] results in increased expression of ALT protein] (PMID 27916511)
- the compound inhibits the reaction [pirinixic acid results in decreased expression of APOA1 mRNA] (PMID 16297877)
- PPARA protein affects the reaction [the compound inhibits the reaction [pirinixic acid results in decreased expression of APOA1 mRNA]] (PMID 16297877)
- PPARA protein affects the reaction [the compound results in increased expression of APOA1 mRNA] (PMID 16297877)
- the compound inhibits the reaction [pirinixic acid results in decreased expression of APOC3 mRNA] (PMID 16297877)
- PPARA protein affects the reaction [the compound inhibits the reaction [pirinixic acid results in decreased expression of APOC3 mRNA]] (PMID 16297877)
- PPARA protein affects the reaction [the compound results in increased expression of APOC3 mRNA] (PMID 16297877)
- CCR5 mRNA inhibits the reaction [the compound results in increased expression of ARG1 mRNA] (PMID 35072892)
- the compound inhibits the reaction [Biological Factors results in increased expression of ARG1 mRNA] (PMID 35072892)
- the compound affects the reaction [lipopolysaccharide, Escherichia coli O111 B4 affects the phosphorylation of ATF2 protein] (PMID 23178662)
- [the compound co-treated with niuhuang] inhibits the reaction [Lipopolysaccharides results in increased phosphorylation of ATF2 protein] (PMID 23256447)
- Arsenic Trioxide promotes the reaction [the compound results in increased expression of BAK1 protein] (PMID 28587418)
- the compound inhibits the reaction [bisphenol A results in increased expression of BAX protein] (PMID 32488702)
- the compound inhibits the reaction [Ethanol results in increased expression of BAX protein] (PMID 27983966)
- the compound inhibits the reaction [sodium arsenite results in increased expression of BAX protein] (PMID 28757890)
- Arsenic Trioxide promotes the reaction [the compound results in decreased expression of BCL2 protein] (PMID 28587418)
- the compound inhibits the reaction [bisphenol A results in decreased expression of BCL2 protein] (PMID 32488702)
- the compound inhibits the reaction [Ethanol results in decreased expression of BCL2 protein] (PMID 27983966)
- the compound inhibits the reaction [sodium arsenite results in decreased expression of BCL2 protein] (PMID 28757890)
- the compound promotes the reaction [Arsenic Trioxide results in decreased expression of BCL2 protein] (PMID 28587418)
- Arsenic Trioxide promotes the reaction [the compound results in decreased expression of BCL2L1 protein] (PMID 28587418)
- the compound promotes the reaction [Arsenic Trioxide results in decreased expression of BCL2L1 protein] (PMID 28587418)
- Arsenic Trioxide promotes the reaction [the compound results in increased cleavage of BID protein] (PMID 28587418)
- Arsenic Trioxide promotes the reaction [the compound results in decreased expression of BIRC5 protein] (PMID 28587418)
- the compound promotes the reaction [Arsenic Trioxide results in decreased expression of BIRC5 protein] (PMID 28587418)
- the compound inhibits the reaction [Ethanol results in increased expression of CASP12 protein] (PMID 27983966)
- Arsenic Trioxide promotes the reaction [the compound results in decreased expression of CASP3 protein] (PMID 28587418)
- the compound inhibits the reaction [Ethanol results in increased expression of CASP3 protein] (PMID 27983966)
- the compound inhibits the reaction [sodium arsenite results in increased expression of CASP3 protein modified form] (PMID 28757890)
- the compound inhibits the reaction [tert-Butylhydroperoxide results in increased activity of CASP3 protein] (PMID 19647727)
- the compound inhibits the reaction [bisphenol A results in increased expression of CASP7 protein] (PMID 32488702)
- Arsenic Trioxide promotes the reaction [the compound results in increased cleavage of CASP8 protein] (PMID 28587418)
- Arsenic Trioxide promotes the reaction [the compound results in increased expression of CASP9 protein modified form] (PMID 28587418)
- the compound inhibits the reaction [bisphenol A results in increased expression of CASP9 protein] (PMID 32488702)
- the compound promotes the reaction [Arsenic Trioxide results in increased expression of CASP9 protein modified form] (PMID 28587418)
- the compound inhibits the reaction [Carbon Tetrachloride results in decreased activity of CAT protein] (PMID 12744658)
- the compound inhibits the reaction [Antigens, Dermatophagoides results in increased expression of CCL11 mRNA] (PMID 31751647)
- the compound inhibits the reaction [IL4 protein results in increased expression of CCL11 mRNA] (PMID 25111027)
- the compound inhibits the reaction [IL4 protein results in increased expression of CCL11 protein] (PMID 25111027)
- the compound inhibits the reaction [Antigens, Dermatophagoides results in increased expression of CCL2 mRNA] (PMID 31751647)
- the compound inhibits the reaction [Antigens, Dermatophagoides results in increased expression of CCL5 mRNA] (PMID 31751647)
- CCR5 mRNA inhibits the reaction [the compound results in decreased expression of NOS2 mRNA] (PMID 35072892)
- CCR5 mRNA inhibits the reaction [the compound results in decreased expression of TNF mRNA] (PMID 35072892)
- CCR5 mRNA inhibits the reaction [the compound results in increased expression of IL10 mRNA] (PMID 35072892)
- the compound inhibits the reaction [Biological Factors results in increased expression of CCR5 mRNA] (PMID 35072892)
- the compound inhibits the reaction [Thioacetamide results in increased expression of COL1A1 mRNA] (PMID 18606216)
- the compound results in increased expression of and results in increased secretion of CSF2 protein (PMID 17963324)
- [the compound results in increased activity of NR1I2 protein] which results in increased expression of CYP2C29 mRNA (PMID 16267138)
- 2-(2-amino-3-methoxyphenyl)-4H-1-benzopyran-4-one inhibits the reaction [the compound results in decreased expression of DCT protein] (PMID 21816215)
- 2-(4-morpholinyl)-8-phenyl-4H-1-benzopyran-4-one inhibits the reaction [the compound results in decreased expression of DCT protein] (PMID 21816215)
- the compound inhibits the reaction [Ethanol results in increased expression of DDIT3 protein] (PMID 27983966)
- the compound inhibits the reaction [bisphenol A results in increased expression of DNMT1 protein] (PMID 32488702)
- the compound inhibits the reaction [bisphenol A results in increased expression of DNMT3A protein] (PMID 32488702)
- the compound inhibits the reaction [bisphenol A results in increased expression of DNMT3B protein] (PMID 32488702)
- the compound promotes the reaction [Lipopolysaccharides results in increased phosphorylation of DUSP1 protein] (PMID 17996413)
- the compound results in increased expression of and results in increased secretion of EPO protein (PMID 17963324)
- the compound inhibits the reaction [bisphenol A affects the expression of ESR1 mRNA] (PMID 32488702)
- the compound inhibits the reaction [bisphenol A affects the expression of ESR1 protein] (PMID 32488702)
- the compound inhibits the reaction [bisphenol A results in increased expression of ESR2 protein] (PMID 32488702)
- [the compound co-treated with niuhuang] promotes the reaction [Lipopolysaccharides affects the localization of FOS protein] (PMID 23256447)
- the compound inhibits the reaction [Estradiol results in increased expression of FOS mRNA] (PMID 11285193, 11506814)
- the compound inhibits the reaction [Estradiol results in increased expression of FOS protein] (PMID 11285193)
- the compound inhibits the reaction [Estrogens results in increased expression of FOS] (PMID 14758024)
- the compound inhibits the reaction [lipopolysaccharide, Escherichia coli O111 B4 results in increased expression of FOS protein] (PMID 23178662)
- [the compound co-treated with niuhuang] promotes the reaction [Lipopolysaccharides affects the localization of FOSL1 protein] (PMID 23256447)
- the compound inhibits the reaction [bisphenol A results in decreased secretion of FSHB protein] (PMID 32488702)
- the compound inhibits the reaction [Ethanol results in decreased expression of GCLC mRNA] (PMID 27983966)
- 2-(4-morpholinyl)-8-phenyl-4H-1-benzopyran-4-one inhibits the reaction [the compound inhibits the reaction [Lipopolysaccharides results in decreased phosphorylation of GSK3B protein]] (PMID 34874107)
- the compound inhibits the reaction [Lipopolysaccharides results in decreased phosphorylation of GSK3B protein] (PMID 34874107)
- the compound inhibits the reaction [bisphenol A results in increased methylation of H19-ICR gene] (PMID 32488702)
- 2-(4-morpholinyl)-8-phenyl-4H-1-benzopyran-4-one inhibits the reaction [the compound results in increased expression of HMOX1 protein] (PMID 19647727)
- Acetylcysteine inhibits the reaction [the compound results in increased expression of HMOX1] (PMID 19642688)
- the compound inhibits the reaction [Ethanol results in decreased expression of HMOX1 mRNA] (PMID 27983966)
- the compound results in increased expression of and results in increased activity of HMOX1 protein (PMID 19647727)
- NFE2L2 protein affects the reaction [the compound results in increased expression of HMOX1 protein] (PMID 19647727)
- the compound inhibits the reaction [Ethanol results in increased expression of HSPA5 protein] (PMID 27983966)
- Acetylcysteine inhibits the reaction [the compound inhibits the reaction [lipopolysaccharide, E coli O55-B5 results in increased expression of ICAM1 protein]] (PMID 19642688)
- the compound inhibits the reaction [lipopolysaccharide, E coli O55-B5 results in increased expression of ICAM1 protein] (PMID 19642688)
- the compound inhibits the reaction [Antigens, Dermatophagoides results in increased expression of IFNG mRNA] (PMID 31751647)
- [the compound co-treated with Selenium] results in increased expression of IL10 mRNA (PMID 24626144)
- the compound inhibits the reaction [Biological Factors results in increased expression of IL10 mRNA] (PMID 35072892)
- the compound inhibits the reaction [Antigens, Dermatophagoides results in increased expression of IL12B mRNA] (PMID 31751647)
- the compound inhibits the reaction [Antigens, Dermatophagoides results in increased expression of IL13 mRNA] (PMID 31751647)
- the compound inhibits the reaction [Estrogens results in increased expression of IL1A] (PMID 14758024)
- the compound inhibits the reaction [Lipopolysaccharides results in increased expression of IL1B mRNA] (PMID 20558268)
- the compound inhibits the reaction [Lipopolysaccharides results in increased expression of IL1B protein] (PMID 34874107)
- the compound inhibits the reaction [Zymosan results in increased expression of IL1B mRNA] (PMID 17996413)
- the compound inhibits the reaction [Zymosan results in increased expression of IL1B protein] (PMID 17996413)
- the compound inhibits the reaction [Antigens, Dermatophagoides results in increased expression of IL4 mRNA] (PMID 31751647)
- the compound inhibits the reaction [Lipopolysaccharides results in increased expression of IL6 mRNA] (PMID 17996413, 20558268)
- the compound inhibits the reaction [Lipopolysaccharides results in increased expression of IL6 protein] (PMID 34874107)
- the compound inhibits the reaction [Zymosan results in increased expression of IL6 mRNA] (PMID 17996413)
- the compound inhibits the reaction [Zymosan results in increased expression of IL6 protein] (PMID 17996413)
- the compound affects the reaction [lipopolysaccharide, Escherichia coli O111 B4 affects the phosphorylation of IRF3 protein] (PMID 23178662)
- [the compound co-treated with niuhuang] promotes the reaction [Lipopolysaccharides affects the localization of JUN protein] (PMID 23256447)
- the compound inhibits the reaction [Estradiol results in increased expression of JUN mRNA] (PMID 11285193, 11506814)
- the compound inhibits the reaction [Estradiol results in increased expression of JUN protein] (PMID 11285193)
- the compound inhibits the reaction [lipopolysaccharide, Escherichia coli O111 B4 results in increased phosphorylation of JUN protein] (PMID 23178662)
- the compound inhibits the reaction [bisphenol A results in increased secretion of LHB protein] (PMID 32488702)
- [the compound co-treated with niuhuang] promotes the reaction [Lipopolysaccharides results in increased phosphorylation of MAPK1 protein] (PMID 23256447)
- the compound inhibits the reaction [Lipopolysaccharides results in increased phosphorylation of and results in increased activity of MAPK1 protein] (PMID 17996413)
- the compound inhibits the reaction [Lipopolysaccharides results in increased phosphorylation of MAPK1 protein] (PMID 19051357)
- the compound inhibits the reaction [sodium arsenite results in increased expression of MAPK1 mRNA] (PMID 28757890)
- the compound inhibits the reaction [sodium arsenite results in increased expression of MAPK1 protein modified form] (PMID 28757890)
- the compound inhibits the reaction [Lipopolysaccharides results in increased phosphorylation of and results in increased activity of MAPK14 protein] (PMID 17996413)
- the compound inhibits the reaction [sodium arsenite results in increased expression of MAPK14 mRNA] (PMID 28757890)
- [the compound co-treated with niuhuang] promotes the reaction [Lipopolysaccharides results in increased phosphorylation of MAPK3 protein] (PMID 23256447)
- the compound inhibits the reaction [Lipopolysaccharides results in increased phosphorylation of and results in increased activity of MAPK3 protein] (PMID 17996413)
- the compound inhibits the reaction [Lipopolysaccharides results in increased phosphorylation of MAPK3 protein] (PMID 19051357)
- the compound inhibits the reaction [sodium arsenite results in increased expression of MAPK3 protein modified form] (PMID 28757890)
- the compound inhibits the reaction [sodium arsenite results in increased expression of MAPK8 mRNA] (PMID 28757890)
- the compound inhibits the reaction [sodium arsenite results in increased expression of MAPK8 protein modified form] (PMID 28757890)
- the compound inhibits the reaction [sodium arsenite results in increased expression of MAPK9 protein modified form] (PMID 28757890)
- the compound inhibits the reaction [Biological Factors results in decreased expression of MIR153 mRNA] (PMID 35072892)
- 2-(2-amino-3-methoxyphenyl)-4H-1-benzopyran-4-one inhibits the reaction [the compound results in decreased expression of MITF protein] (PMID 21816215)
- 2-(4-morpholinyl)-8-phenyl-4H-1-benzopyran-4-one inhibits the reaction [the compound results in decreased expression of MITF protein] (PMID 21816215)
- 2-(4-morpholinyl)-8-phenyl-4H-1-benzopyran-4-one inhibits the reaction [the compound results in increased localization of NFE2L2 protein] (PMID 19647727)
- the compound results in increased localization of and results in increased activity of NFE2L2 protein (PMID 19647727)
- Acetylcysteine inhibits the reaction [the compound inhibits the reaction [lipopolysaccharide, E coli O55-B5 affects the localization of NFKB1 protein]] (PMID 19642688)
- the compound inhibits the reaction [lipopolysaccharide, E coli O55-B5 affects the localization of NFKB1 protein] (PMID 19642688)
- Acetylcysteine inhibits the reaction [the compound inhibits the reaction [lipopolysaccharide, E coli O55-B5 results in increased expression of NFKB2 protein]] (PMID 19642688)
- the compound inhibits the reaction [lipopolysaccharide, E coli O55-B5 results in increased expression of NFKB2 protein] (PMID 19642688)
- [the compound co-treated with niuhuang] inhibits the reaction [Lipopolysaccharides results in increased phosphorylation of NFKBIA protein] (PMID 23256447)
- [the compound co-treated with Selenium] inhibits the reaction [Lipopolysaccharides results in increased phosphorylation of and results in increased degradation of NFKBIA protein] (PMID 24626144)
- the compound inhibits the reaction [Zymosan results in increased expression of NFKBIA mRNA] (PMID 17996413)
- Acetylcysteine inhibits the reaction [the compound inhibits the reaction [lipopolysaccharide, E coli O55-B5 results in increased expression of NOS2 protein]] (PMID 19642688)
- [the compound co-treated with niuhuang] inhibits the reaction [Lipopolysaccharides results in increased expression of NOS2 mRNA] (PMID 23256447)

Compound: Drugs, Chinese Herbal (MeSH D004365)
